MNXR201485: reaction in the MetaNetX namespace

Reaction: N(6)-tetradecanoyl-L-lysyl-[protein] + holo-[ACP] = tetradecanoyl-[ACP] + L-lysyl-[protein]
Not balanced or not checked.
Compounds:
- N(6)-tetradecanoyl-L-lysyl-[protein] (MNXM1091076; rheaG:15437)
- holo-[ACP] (MNXM1091285; rheaG:9685)
- tetradecanoyl-[ACP] (MNXM1091258; rheaG:9648)
- L-lysyl-[protein] (MNXM1091310; rheaG:9752)

The same reaction in each source database:
- Rhea 70611: tetradecanoyl-[ACP] + L-lysyl-[protein] = N(6)-tetradecanoyl-L-lysyl-[protein] + holo-[ACP] + H(+)
